Organism: Rattus norvegicus
Source: PhosphoSitePlus regulatory sites

Modified sites with a known effect (5):
- S29 phosphorylation: GSVSEDNsEDEISNL | function: enzymatic activity, inhibited | PMID 2900140
- S77 phosphorylation: LAFHMRSsMSGLHLV | function: enzymatic activity, inhibited | PMID 7915280
- S79 phosphorylation: FHMRSSMsGLHLVKQ | function: enzymatic activity, inhibited | PMID 12015362; 1688796; 1967580; 7915280
- S1200 phosphorylation: IPTLNRMsFASNLNH | domain ACC_central | function: enzymatic activity, inhibited | PMID 7915280
- S1215 phosphorylation: YGMTHVAsVSDVLLD | domain ACC_central | function: enzymatic activity, inhibited | PMID 7915280

Protein: Acaca (acetyl-CoA carboxylase alpha)
Protein type: Carbohydrate Metabolism - propanoate; Carbohydrate Metabolism - pyruvate; EC 6.3.4.14; EC 6.4.1.2; Ligase; Lipid Metabolism - fatty acid biosynthesis
UniProt: P11497
